Pathway: biotin biosynthesis
Organism: Gluconacetobacter diazotrophicus (strain ATCC 49037 / DSM 5601 / CCUG 37298 / CIP 103539 / LMG 7603 / PAl5)

Class: Cofactor biosynthesis

Member: 8-amino-7-oxononanoate synthase, gene GDI1920, UniProt A9HJ57, EC 2.3.1.47
  6-carboxyhexanoyl-[ACP] + L-alanine + H(+) = (8S)-8-amino-7-oxononanoate + holo-[ACP] + CO2 [RHEA:42288]
  Cofactors: pyridoxal 5'-phosphate
  Function: Catalyzes the decarboxylative condensation of pimeloyl-[acyl-carrier protein] and L-alanine to produce 8-amino-7-oxononanoate (AON), [acyl-carrier protein], and carbon dioxide.

Sub-pathway: biotin from 7,8-diaminononanoate
Step 2 of 2: Biotin synthase, gene bioB (GDI2953), UniProt A9HRF2, EC 2.8.1.6
  (4R,5S)-dethiobiotin + (sulfur carrier)-SH + 2 reduced [2Fe-2S]-[ferredoxin] + 2 S-adenosyl-L-methionine = (sulfur carrier)-H + biotin + 2 5'-deoxyadenosine + 2 L-methionine + 2 oxidized [2Fe-2S]-[ferredoxin] [RHEA:22060]
  Cofactors: [4Fe-4S] cluster, [2Fe-2S] cluster
  Evidence for the pathway: by sequence model
